Glycogen biosynthesis in Xanthomonas oryzae pv. oryzae (strain KACC10331 / KXO85)

Class: Glycan biosynthesis

Member: Glycogen synthase, gene glgA (XOO0112), UniProt Q5H6Q4, EC 2.4.1.21
  [(1->4)-alpha-D-glucosyl](n) + ADP-alpha-D-glucose = [(1->4)-alpha-D-glucosyl](n+1) + ADP + H(+) [RHEA:18189]
  Function: Synthesizes alpha-1,4-glucan chains using ADP-glucose.
  Evidence for the pathway: by sequence model
Member: 1,4-alpha-glucan branching enzyme GlgB 1, gene glgB1 (XOO0194), UniProt Q5H6H2, EC 2.4.1.18
  Transfers a segment of a (1->4)-alpha-D-glucan chain to a primary hydroxy group in a similar glucan chain.
  Function: Catalyzes the formation of the alpha-1,6-glucosidic linkages in glycogen by scission of a 1,4-alpha-linked oligosaccharide from growing alpha-1,4-glucan chains and the subsequent attachment of the oligosaccharide to the alpha-1,6 position.
  Evidence for the pathway: by sequence model
Member: 1,4-alpha-glucan branching enzyme GlgB 2, gene glgB2 (XOO0113), UniProt Q5H6Q3, EC 2.4.1.18
  Transfers a segment of a (1->4)-alpha-D-glucan chain to a primary hydroxy group in a similar glucan chain.
  Function: Catalyzes the formation of the alpha-1,6-glucosidic linkages in glycogen by scission of a 1,4-alpha-linked oligosaccharide from growing alpha-1,4-glucan chains and the subsequent attachment of the oligosaccharide to the alpha-1,6 position.
  Evidence for the pathway: by sequence model
